3-deoxy-D-manno-octulosonate biosynthesis in Legionella pneumophila subsp. pneumophila (strain Philadelphia 1 / ATCC 33152 / DSM 7513)

Class: Carbohydrate biosynthesis

Sub-pathway: 3-deoxy-D-manno-octulosonate from D-ribulose 5-phosphate
Step 2 of 3: 2-dehydro-3-deoxyphosphooctonate aldolase, gene kdsA (lpg1182), UniProt Q5ZWA3, EC 2.5.1.55
  D-arabinose 5-phosphate + phosphoenolpyruvate + H2O = 3-deoxy-alpha-D-manno-2-octulosonate-8-phosphate + phosphate [RHEA:14053]
  Location: Cytoplasm
  Evidence for the pathway: by sequence model
